Type: protein
Organism: Homo sapiens

Targets:
[this protein] up-regulates the activity of GNA15 by binding. PMID 37742189, PMID 35302493
[this protein] up-regulates the activity of GNAI1 by binding. PMID 31160049, PMID 35302493
[this protein] up-regulates the activity of GNAI2 by binding. PMID 35302493
[this protein] up-regulates the activity of GNAI3 by binding. PMID 31160049
[this protein] up-regulates the activity of GNAO1 by binding. PMID 31160049, PMID 37742189, PMID 35302493
[this protein] up-regulates the activity of GNAZ by binding. PMID 31160049

Regulator: MTNR1A
Identifier: P48039
Protein name: Melatonin receptor type 1A